zinc/Exchange in Faecalibacterium prausnitzii
Subsystem of OptFlux repository model iFap484, a genome-scale metabolic model of Faecalibacterium prausnitzii. It holds 1 reaction.

Boundary reactions, boundary, both ways: Zinc_Zn.